Regulon: PerR regulon
Organism: Bacillus amyloliquefaciens FZB42
Source: RegPrecise 3
Regulator type: Transcription factor
Regulation mode: repressor
Size: 18 genes in 10 operons
Method: comparative genomics reconstruction; positions are relative to the first gene's start codon
Biological process: Oxidative stress response; Peroxide stress response
Effector: Hydrogen peroxide; Manganese ion, (Mn2+); Iron ion, (Fe2+)
Regulator family: FUR
Regulator locus tag: RBAM_008820
Regulog: PerR - Bacillales

Regulated operons:
- yybE-yjdI-RBAM_024220. Site: TTATAATAACTATAG at -57 (score 5.1). Genes: yybE (RBAM_024240): Transcriptional regulator, LysR family; yjdI (RBAM_024230): Hypothetical protein; RBAM_024220: Metal-dependent hydrolase.
- zosA. Sites: TGATAATTATTATCA at -177 (score 4.8); TTAAAACAATTATAA at -154 (score 5.3). Genes: zosA (RBAM_013620): Zn(2+)-translocating P-type ATPase.
- plsC. Sites: TTAAATTCATTTTCA at -171 (score 4.1); ATATAATTATTAGTA at -87 (score 4.2). Genes: plsC (RBAM_009770): 1-acyl-sn-glycerol-3-phosphate acyltransferase (EC 2.3.1.51).
- spxA. Sites: GTATAATACCTATAA at -90 (score 4.3); TTAAAGTCATTTCAA at -64 (score 4.5). Genes: spxA (RBAM_011500): Transcriptional regulator.
- perR. Sites: TTATAAACATTATAA at -51 (score 5.4); TAATAATCTTTTTTA at -34 (score 4.4). Genes: perR (RBAM_008820): Transcriptional regulator of peroxide stress response, Fur family.
- mrgA. Site: TTATAATTATTATAA at -76 (score 6). Genes: mrgA (RBAM_030100): Metalloregulation DNA-binding stress protein.
- katA. Site: TTATAATCATTATAA at -78 (score 5.9). Genes: katA (RBAM_009090): Catalase (EC 1.11.1.6).
- hemA-hemX-hemC-hemD-hemB-hemL. Sites: TTATAATCATTATAA at -69 (score 5.9); TTAGAATGATTATAA at -39 (score 5.5). Genes: hemA (RBAM_025230): Glutamyl-tRNA reductase (EC 1.2.1.70); hemX (RBAM_025220): HemX protein, negative effector of steady-state concentration of glutamyl-tRNA reductase; hemC (RBAM_025210): Porphobilinogen deaminase (EC 2.5.1.61); hemD (RBAM_025200): Uroporphyrinogen-III synthase (EC 4.2.1.75); hemB (RBAM_025190): Delta-aminolevulinic acid dehydratase (EC 4.2.1.24); hemL (RBAM_025180): Glutamate-1-semialdehyde aminotransferase (EC 5.4.3.8).
- fur. Sites: TTAGAATGATTATCA at -116 (score 5); TTATAATAATTATAG at -76 (score 5.6). Genes: fur (RBAM_021640): Transcriptional regulator for iron transport and metabolism.
- ahpC-ahpF. Site: TTAGAATTATTATTG at -79 (score 4.9). Genes: ahpC (RBAM_036960): Alkyl hydroperoxide reductase protein C (EC 1.6.4.-); ahpF (RBAM_036970): Alkyl hydroperoxide reductase protein F (EC 1.6.4.-).
